Organism: Psychromonadaceae/Aeromonadales
Source: RegPrecise 3
Regulator type: Transcription factor
Regulation mode: repressor
Genomes: Moritella sp. PE36 (5 genes); Psychromonas ingrahamii 37 (6 genes); Aeromonas hydrophila subsp. hydrophila ATCC 7966 (4 genes); Aeromonas salmonicida subsp. salmonicida A449 (5 genes)
Most common sites: TTAATTGTATATACATTTAA, TCATTTGTATAGTCAATTAA, CTAATTGTATATACATTTAA, TATTGTGTATATACAATTAT, TTAAATGTATACACATTTTA, TTATTTGTATAGTCAATTAA

Regulated gene orthologs, most conserved first:
- hutI (Imidazolonepropionase (EC 3.5.2.7)): 4 of 4 genomes (PE36_09011, Ping_1032, AHA_0377, ASA_3955)
- hutG2 (Formiminoglutamase (EC 3.5.3.8)): 4 of 4 genomes (PE36_09006, Ping_1031, AHA_0378, ASA_3954)
- hutU (Urocanate hydratase (EC 4.2.1.49)): 4 of 4 genomes (PE36_09001, Ping_1030, AHA_0379, ASA_3953)
- hutH (Histidine ammonia-lyase (EC 4.3.1.3)): 4 of 4 genomes (PE36_08996, Ping_1029, AHA_0380, ASA_3952)
- hutC (Histidine utilization repressor, GntR family): 2 of 4 genomes (PE36_09016, Ping_1033)
- COG3314 (Predicted histidine uptake transporter): 2 of 4 genomes (Ping_1950, ASA_2086)

Regulog: HutC - Psychromonadaceae/Aeromonadales
Biological process: Histidine utilization
Effector: cis-Urocanic acid
Regulator family: GntR/Others
